Organism: Homo sapiens

Receptors in cell-cell communication lists:
1. CD69 (Early activation antigen CD69): listed by ConnectomeDB2025, LIANA consensus, connectomeDB2020; secreted ligand; PMID 28783682

Ligand: MYL9
Protein name: Myosin regulatory light polypeptide 9